MNXR206884: reaction in the MetaNetX namespace

Reaction: SN-38 O-beta-D-glucuronide [side 1] = SN-38 O-beta-D-glucuronide [side 2]
Mass and charge balanced. Transport between compartments.

The same reaction in each source database:
- VMH SN38Gt: SN38 glucuronide [extracellular] => SN38 glucuronide [cytosol]
- VMH SN38Gtex: SN38 glucuronide [extracellular] => SN38 glucuronide [periplasm]
